# The Lymphoid-restricted Membrane Protein (LRMP) Family (TC 8.A.140)

Transporter Classification Database family. Class 8: Accessory Factors Involved in Transport; subclass 8.A: Auxiliary transport proteins. 6 transport systems.

8.A.140.1.1  Inositol 1,4,5-triphosphate receptor associated 2, IRAG2, JAW1, LRMP, of 555 aas and one C-terminal TMS. It plays a role in the delivery of peptides to major histocompatibility complex (MHC) class I molecules which occurs in a transporter associated with antigen processing (TAP)-independent manner. It may also play a role in taste signal transduction via ITPR3 as well as during fertilization in pronucleus congression and fusion. It regulates HCN4 channels (Peters et al. 2020). A recurrent missense variant in ITPR3 causes demyelinating Charcot-Marie-Tooth disease with variable severity (Beijer et al. 2025).
  Example: HCN4 channel regulator, IRAG2 of Homo sapiens
  Protein: IRAG2 (Q12912) - Inositol 1,4,5-triphosphate receptor associated 2 - Homo sapiens (Human) - 1 TMS - Endoplasmic reticulum membrane / Single-pass type IV membrane protein

8.A.140.1.2  Uncharacterized protein of 959 aas and 2 TMSs, one about one-fourth from the N-terminus and one at the C-terminus.
  Example: UP of Pygoscelis adeliae (Adelie penguin)
  Protein: XP_009325749.1 - PREDICTED: LOW QUALITY PROTEIN: Fanconi anemia group E protein - Pygoscelis adeliae - 2 TMS

8.A.140.1.3  Lymphoid-restricted membrane protein-like, LRMP-L, isoform X1 of 1370 aas and one C-terminal TMS.
  Example: LRMP-L of Dendronephthya gigantea
  Protein: XP_028414202.1 - lymphoid-restricted membrane protein-like isoform X1 - Dendronephthya gigantea - 1 TMS

8.A.140.1.4  Uncharacterized protein of 706 aas and one C-terminal TMS.
  Example: UP of Hydra vulgaris (swiftwater hydra)
  Protein: XP_004208589.1 - PREDICTED: uncharacterized protein PFB0145c-like - Hydra vulgaris - 1 TMS

8.A.140.2.1  Uncharacterized protein of 475 aas and one C-terminal TMS [Penaeus vannamei
  Example: UP of Penaeus vannamei
  Protein: XP_027225662.1 - uncharacterized protein LOC113817767 - Penaeus vannamei - 1 TMS

8.A.140.2.2  Uncharacterized protein of 706 aas and 1 TMS, about one-third from the C-terminus.
  Example: UP of Lamprigera yunnana (firefly)
  Protein: KAF5277533.1 - hypothetical protein FQA39_LY18471 - Lamprigera yunnana - 1 TMS